Calcitriol (part 8 of 9)
Homo sapiens, Comparative Toxicogenomics Database, MeSH D002117

- [Testosterone co-treated with Calcitriol] results in increased expression of ST6GALNAC1 mRNA (PMID 21592394)
- [Testosterone co-treated with Calcitriol] results in decreased expression of ST7 mRNA (PMID 21592394)
- [Testosterone co-treated with Calcitriol] results in increased expression of STAP2 mRNA (PMID 21592394)
- [Testosterone co-treated with Calcitriol] results in increased expression of STARD4 mRNA (PMID 21592394)
- [Testosterone co-treated with Calcitriol] results in increased expression of STAT5A mRNA (PMID 21592394)
- [Testosterone co-treated with Calcitriol] results in increased expression of STEAP4 mRNA (PMID 21592394)
- [Testosterone co-treated with Calcitriol] results in decreased expression of STIL mRNA (PMID 21592394)
- [Testosterone co-treated with Calcitriol] results in increased expression of STK17B mRNA (PMID 21592394)
- [Testosterone co-treated with Calcitriol] results in decreased expression of STMN1 mRNA (PMID 21592394)
- [Testosterone co-treated with Calcitriol] results in increased expression of SULF2 mRNA (PMID 21592394)
- [Testosterone co-treated with Calcitriol] results in increased expression of SULT1C1 mRNA (PMID 21592394)
- [Testosterone co-treated with Calcitriol] results in decreased expression of SUV39H1 mRNA (PMID 21592394)
- [Testosterone co-treated with Calcitriol] results in decreased expression of SUV39H2 mRNA (PMID 21592394)
- [Testosterone co-treated with Calcitriol] results in increased expression of SYNGR3 mRNA (PMID 21592394)
- [Testosterone co-treated with Calcitriol] results in increased expression of SYNPO2L mRNA (PMID 21592394)
- [Testosterone co-treated with Calcitriol] results in decreased expression of TACC3 mRNA (PMID 21592394)
- [Testosterone co-treated with Calcitriol] results in decreased expression of TANC1 mRNA (PMID 21592394)
- [Testosterone co-treated with Calcitriol] results in increased expression of TBC1D1 mRNA (PMID 21592394)
- [Testosterone co-treated with Calcitriol] results in increased expression of TBC1D2 mRNA (PMID 21592394)
- [Testosterone co-treated with Calcitriol] results in increased expression of TBC1D8 mRNA (PMID 21592394)
- [Testosterone co-treated with Calcitriol] results in increased expression of TBX15 mRNA (PMID 21592394)
- [Testosterone co-treated with Calcitriol] results in increased expression of TBXAS1 mRNA (PMID 21592394)
- [Testosterone co-treated with Calcitriol] results in decreased expression of TCF19 mRNA (PMID 21592394)
- [Testosterone co-treated with Calcitriol] results in increased expression of TCIM mRNA (PMID 21592394)
- [Testosterone co-treated with Calcitriol] results in decreased expression of TCOF1 mRNA (PMID 21592394)
- [Testosterone co-treated with Calcitriol] results in decreased expression of TEAD4 mRNA (PMID 21592394)
- [Testosterone co-treated with Calcitriol] results in decreased expression of TEDC2 mRNA (PMID 21592394)
- [Testosterone co-treated with Calcitriol] results in decreased expression of TERT mRNA (PMID 21592394)
- [Testosterone co-treated with Calcitriol] results in decreased expression of TEX30 mRNA (PMID 21592394)
- [Testosterone co-treated with Calcitriol] results in decreased expression of TFAP4 mRNA (PMID 21592394)
- [Testosterone co-treated with Calcitriol] results in increased expression of TG mRNA (PMID 21592394)
- Calcitriol inhibits the reaction [sodium arsenite results in increased expression of TGFB1 protein] (PMID 37968493)
- TGFB1 gene SNP affects the susceptibility to Calcitriol (PMID 10750555)
- [Testosterone co-treated with Calcitriol] results in increased expression of TGFB2 mRNA (PMID 21592394)
- [Testosterone co-treated with Calcitriol] results in increased expression of TGFB3 mRNA (PMID 21592394)
- [Testosterone co-treated with Calcitriol] results in increased expression of TGFBR2 mRNA (PMID 21592394)
- [Testosterone co-treated with Calcitriol] results in increased expression of TGM2 mRNA (PMID 21592394)
- [Testosterone co-treated with Calcitriol] results in decreased expression of TGM3 mRNA (PMID 21592394)
- [Testosterone co-treated with Calcitriol] results in decreased expression of TGM4 mRNA (PMID 21592394)
- [Calcitriol co-treated with VDR protein] results in increased expression of TH mRNA (PMID 26210580)
- [Calcitriol co-treated with VDR protein] results in increased expression of TH protein (PMID 26210580)
- [Testosterone co-treated with Calcitriol] results in decreased expression of THOC1 mRNA (PMID 21592394)
- [Testosterone co-treated with Calcitriol] results in decreased expression of TICRR mRNA (PMID 21592394)
- [Testosterone co-treated with Calcitriol] results in decreased expression of TIMM21 mRNA (PMID 21592394)
- [Testosterone co-treated with Calcitriol] results in increased expression of TIPARP mRNA (PMID 21592394)
- [Testosterone co-treated with Calcitriol] results in increased expression of TJP3 mRNA (PMID 21592394)
- [Testosterone co-treated with Calcitriol] results in decreased expression of TK1 mRNA (PMID 21592394)
- [Testosterone co-treated with Calcitriol] results in increased expression of TLCD4 mRNA (PMID 21592394)
- [Testosterone co-treated with Calcitriol] results in increased expression of TLR3 mRNA (PMID 21592394)
- [Testosterone co-treated with Calcitriol] results in decreased expression of TM4SF1 mRNA (PMID 21592394)
- [Testosterone co-treated with Calcitriol] results in increased expression of TMC4 mRNA (PMID 21592394)
- [Testosterone co-treated with Calcitriol] results in increased expression of TMC6 mRNA (PMID 21592394)
- [Testosterone co-treated with Calcitriol] results in increased expression of TMCC3 mRNA (PMID 21592394)
- [Testosterone co-treated with Calcitriol] results in increased expression of TMEM100 mRNA (PMID 21592394)
- [Testosterone co-treated with Calcitriol] results in increased expression of TMEM102 mRNA (PMID 21592394)
- [Testosterone co-treated with Calcitriol] results in increased expression of TMEM106B mRNA (PMID 21592394)
- [Testosterone co-treated with Calcitriol] results in decreased expression of TMEM107 mRNA (PMID 21592394)
- [Testosterone co-treated with Calcitriol] results in increased expression of TMEM121B mRNA (PMID 21592394)
- [Testosterone co-treated with Calcitriol] results in decreased expression of TMEM201 mRNA (PMID 21592394)
- [Testosterone co-treated with Calcitriol] results in increased expression of TMEM37 mRNA (PMID 21592394)
- [Testosterone co-treated with Calcitriol] results in increased expression of TMEM79 mRNA (PMID 21592394)
- [Testosterone co-treated with Calcitriol] results in increased expression of TMEM87B mRNA (PMID 21592394)
- [Testosterone co-treated with Calcitriol] results in decreased expression of TMPO mRNA (PMID 21592394)
- [Testosterone co-treated with Calcitriol] results in decreased expression of TMPRSS11E mRNA (PMID 21592394)
- [Testosterone co-treated with Calcitriol] results in increased expression of TMPRSS2 mRNA (PMID 21592394)
- [Testosterone co-treated with Calcitriol] results in decreased expression of TMSB15A mRNA (PMID 21592394)
- [Testosterone co-treated with Calcitriol] results in decreased expression of TMT1A mRNA (PMID 21592394)
- [Calcitriol co-treated with lipopolysaccharide, Escherichia coli O111 B4] results in increased secretion of TNF protein (PMID 20089671)
- Calcitriol inhibits the reaction [Lipopolysaccharides results in increased expression of TNF mRNA] (PMID 11135059)
- Calcitriol inhibits the reaction [Lipopolysaccharides results in increased expression of TNF protein] (PMID 11135059)
- Calcitriol promotes the reaction [Lipopolysaccharides results in increased expression of TNF mRNA] (PMID 1450407)
- Calcitriol promotes the reaction [Lipopolysaccharides results in increased expression of TNF protein] (PMID 1450407)
- N,N,N',N'-tetrakis(2-pyridylmethyl)ethylenediamine promotes the reaction [[Calcitriol co-treated with lipopolysaccharide, Escherichia coli O111 B4] results in increased secretion of TNF protein] (PMID 20089671)
- [Testosterone co-treated with Calcitriol] results in increased expression of TNF mRNA (PMID 21592394)
- [Testosterone co-treated with Calcitriol] results in increased expression of TNFAIP3 mRNA (PMID 21592394)
- [Testosterone co-treated with Calcitriol] results in increased expression of TNFRSF12A mRNA (PMID 21592394)
- [Testosterone co-treated with Calcitriol] results in increased expression of TNFSF13 mRNA (PMID 21592394)
- [Testosterone co-treated with Calcitriol] results in increased expression of TNFSF15 mRNA (PMID 21592394)
- Calcitriol promotes the reaction [TXNIP protein binds to TNPO1 protein] (PMID 10843682)
- [Testosterone co-treated with Calcitriol] results in decreased expression of TONSL mRNA (PMID 21592394)
- [Testosterone co-treated with Calcitriol] results in decreased expression of TOP2A mRNA (PMID 21592394)
- [Testosterone co-treated with Calcitriol] results in increased expression of TOP6BL mRNA (PMID 21592394)
- [Testosterone co-treated with Calcitriol] results in decreased expression of TOPBP1 mRNA (PMID 21592394)
- [Testosterone co-treated with Calcitriol] results in increased expression of TOR1AIP1 mRNA (PMID 21592394)
- [Testosterone co-treated with Calcitriol] results in increased expression of TOR1AIP2 mRNA (PMID 21592394)
- [Testosterone co-treated with Calcitriol] results in increased expression of TOX3 mRNA (PMID 21592394)
- [Testosterone co-treated with Calcitriol] results in increased expression of TP53INP2 mRNA (PMID 21592394)
- [[Etoposide results in increased expression of TP73 protein] which results in increased expression of VDR protein] which results in increased susceptibility to Calcitriol (PMID 17716971)
- [Testosterone co-treated with Calcitriol] results in increased expression of TPBG mRNA (PMID 21592394)
- [Testosterone co-treated with Calcitriol] results in increased expression of TPD52L1 mRNA (PMID 21592394)
- [Testosterone co-treated with Calcitriol] results in decreased expression of TPX2 mRNA (PMID 21592394)
- [Testosterone co-treated with Calcitriol] results in decreased expression of TRAIP mRNA (PMID 21592394)
- [Testosterone co-treated with Calcitriol] results in increased expression of TRANK1 mRNA (PMID 21592394)
- [Testosterone co-treated with Calcitriol] results in decreased expression of TREX1 mRNA (PMID 21592394)
- [Testosterone co-treated with Calcitriol] results in increased expression of TRIM13 mRNA (PMID 21592394)
- [Testosterone co-treated with Calcitriol] results in increased expression of TRIM38 mRNA (PMID 21592394)
- [Testosterone co-treated with Calcitriol] results in increased expression of TRIM48 mRNA (PMID 21592394)
- [Testosterone co-treated with Calcitriol] results in increased expression of TRIM56 mRNA (PMID 21592394)
- [Testosterone co-treated with Calcitriol] results in decreased expression of TRIM59 mRNA (PMID 21592394)
- [Testosterone co-treated with Calcitriol] results in decreased expression of TRIP13 mRNA (PMID 21592394)
- [Testosterone co-treated with Calcitriol] results in decreased expression of TROAP mRNA (PMID 21592394)
- [Calcitriol binds to and results in increased activity of VDR protein] which results in increased expression of TRPV6 mRNA (PMID 15489543, 18180267)
- Calcitriol promotes the reaction [VDR protein binds to TRPV6 enhancer] (PMID 17293108)
- perfluorooctanoic acid inhibits the reaction [Calcitriol results in increased expression of TRPV6 mRNA] (PMID 33033332)
- Testosterone affects the reaction [Calcitriol results in increased expression of TRPV6 mRNA] (PMID 21592394)
- [Testosterone co-treated with Calcitriol] results in increased expression of TRPV6 mRNA (PMID 21592394)
- [Testosterone co-treated with Calcitriol] results in increased expression of TSKU mRNA (PMID 21592394)
- [Testosterone co-treated with Calcitriol] results in increased expression of TSPAN31 mRNA (PMID 21592394)
- [Testosterone co-treated with Calcitriol] results in increased expression of TTC39A mRNA (PMID 21592394)
- [Testosterone co-treated with Calcitriol] results in increased expression of TTC39C mRNA (PMID 21592394)
- [Testosterone co-treated with Calcitriol] results in decreased expression of TTK mRNA (PMID 21592394)
- [Testosterone co-treated with Calcitriol] results in decreased expression of TUB mRNA (PMID 21592394)
- [Testosterone co-treated with Calcitriol] results in increased expression of TUBA2 mRNA (PMID 21592394)
- [Testosterone co-treated with Calcitriol] results in increased expression of TUBA3D mRNA (PMID 21592394)
- [Testosterone co-treated with Calcitriol] results in increased expression of TUBB6 mRNA (PMID 21592394)
- [Testosterone co-treated with Calcitriol] results in increased expression of TYMP mRNA (PMID 21592394)
- [Testosterone co-treated with Calcitriol] results in decreased expression of TYMS mRNA (PMID 21592394)
- [Testosterone co-treated with Calcitriol] results in decreased expression of TYMSOS mRNA (PMID 21592394)
- [Testosterone co-treated with Calcitriol] results in decreased expression of UBE2C mRNA (PMID 21592394)
- [Testosterone co-treated with Calcitriol] results in decreased expression of UBE2T mRNA (PMID 21592394)
- [Testosterone co-treated with Calcitriol] results in decreased expression of UBE3D mRNA (PMID 21592394)
- [Testosterone co-treated with Calcitriol] results in decreased expression of UBR7 mRNA (PMID 21592394)
- [Testosterone co-treated with Calcitriol] results in increased expression of UBTD1 mRNA (PMID 21592394)
- [Testosterone co-treated with Calcitriol] results in decreased expression of UCK2 mRNA (PMID 21592394)
- [Testosterone co-treated with Calcitriol] results in increased expression of UGT1A1 mRNA (PMID 21592394)
- [Testosterone co-treated with Calcitriol] results in decreased expression of UGT2B15 mRNA (PMID 21592394)
- [Testosterone co-treated with Calcitriol] results in decreased expression of UGT2B17 mRNA (PMID 21592394)
- [Testosterone co-treated with Calcitriol] results in decreased expression of UHRF1 mRNA (PMID 21592394)
- [Testosterone co-treated with Calcitriol] results in decreased expression of UNG mRNA (PMID 21592394)
- [Testosterone co-treated with Calcitriol] results in decreased expression of URB2 mRNA (PMID 21592394)
- [Testosterone co-treated with Calcitriol] results in decreased expression of USP1 mRNA (PMID 21592394)
- [Testosterone co-treated with Calcitriol] results in increased expression of VAMP5 mRNA (PMID 21592394)
- 1,24,25-trihydroxyvitamin D3 affects the reaction [Calcitriol binds to VDR protein] (PMID 7530193)
- [Arsenic Trioxide co-treated with Calcitriol] results in increased expression of VDR mRNA (PMID 34025784)
- [Arsenic Trioxide co-treated with Calcitriol] results in increased expression of VDR protein (PMID 34025784)
- calcipotriene affects the reaction [Calcitriol binds to VDR protein] (PMID 7530193)
- Calcitriol analog binds to and results in increased activity of VDR protein (PMID 10799658)
- Calcitriol binds to and affects the activity of VDR protein (PMID 15572423, 16076355)
- Calcitriol binds to and results in increased activity of and results in increased localization of VDR protein (PMID 20371703)
- Calcitriol binds to and results in increased activity of VDR protein (PMID 15489543, 15578590, 15890193)
- Calcitriol binds to and results in increased activity of VDR protein mutant form (PMID 15489543, 21291553)
- [Calcitriol co-treated with alpha-Linolenic Acid] results in increased expression of VDR mRNA (PMID 19667161)
- [Calcitriol co-treated with Benzo(a)pyrene] results in increased expression of VDR protein (PMID 22837390)
- [Calcitriol co-treated with Bezafibrate] results in increased expression of VDR mRNA (PMID 19667161)
- [Calcitriol co-treated with Docosahexaenoic Acids] results in increased expression of VDR mRNA (PMID 19667161)
- [Calcitriol co-treated with GW 501516] results in increased expression of VDR mRNA (PMID 19667161)
- [Calcitriol co-treated with pirinixic acid] results in increased expression of VDR mRNA (PMID 19667161)
- [Calcitriol co-treated with Resveratrol] results in increased expression of VDR mRNA (PMID 16267019)
- Calcitriol inhibits the reaction [VDR protein binds to VDR protein] (PMID 21917910)
- Calcitriol promotes the reaction [salvin results in increased expression of VDR protein] (PMID 11504768)
- Calcitriol promotes the reaction [VDR protein results in increased abundance of 3-methoxytyramine] (PMID 27450565)
- Calcitriol promotes the reaction [VDR protein results in increased abundance of Homovanillic Acid] (PMID 27450565)
- Calcitriol results in decreased degradation of and affects the localization of VDR protein (PMID 24792400)
- Calcitriol results in increased expression of and affects the localization of VDR protein (PMID 22751936)
- Genistein promotes the reaction [Calcitriol results in increased expression of VDR mRNA] (PMID 15955619)
- Genistein promotes the reaction [Calcitriol results in increased expression of VDR protein] (PMID 15955619)
- Lipopolysaccharides inhibits the reaction [Calcitriol results in increased expression of VDR protein] (PMID 15876428)
- maxacalcitol affects the reaction [Calcitriol binds to VDR protein] (PMID 7530193)
- perfluorooctanoic acid inhibits the reaction [Calcitriol binds to VDR protein] (PMID 33033332)
- saracatinib inhibits the reaction [Calcitriol results in increased phosphorylation of VDR protein] (PMID 20371703)
- seocalcitol inhibits the reaction [Calcitriol binds to VDR protein] (PMID 7530193)
- VDR gene polymorphism affects the susceptibility to Calcitriol (PMID 15861036)
- ZK159222 inhibits the reaction [Calcitriol results in increased expression of VDR mRNA] (PMID 15922086)
- ZK159222 inhibits the reaction [Calcitriol results in increased expression of VDR protein] (PMID 15922086)
- Calcitriol inhibits the reaction [sodium arsenite results in increased expression of VIM protein] (PMID 37968493)
- [Testosterone co-treated with Calcitriol] results in increased expression of VIM mRNA (PMID 21592394)
- [Testosterone co-treated with Calcitriol] results in decreased expression of VPS13A mRNA (PMID 21592394)
- [Testosterone co-treated with Calcitriol] results in decreased expression of VRK1 mRNA (PMID 21592394)
- [Testosterone co-treated with Calcitriol] results in increased expression of VSTM2L mRNA (PMID 21592394)
- [Testosterone co-treated with Calcitriol] results in increased expression of VWA5A mRNA (PMID 21592394)
- [Testosterone co-treated with Calcitriol] results in increased expression of WBP1L mRNA (PMID 21592394)
- [Testosterone co-treated with Calcitriol] results in increased expression of WDFY2 mRNA (PMID 21592394)
- [Testosterone co-treated with Calcitriol] results in decreased expression of WDHD1 mRNA (PMID 21592394)
- [Testosterone co-treated with Calcitriol] results in decreased expression of WDR62 mRNA (PMID 21592394)
- [Testosterone co-treated with Calcitriol] results in decreased expression of WDR76 mRNA (PMID 21592394)
- [Testosterone co-treated with Calcitriol] results in increased expression of WIPI1 mRNA (PMID 21592394)
- [Testosterone co-treated with Calcitriol] results in increased expression of WNT7B mRNA (PMID 21592394)
- [Testosterone co-treated with Calcitriol] results in increased expression of WNT9A mRNA (PMID 21592394)
- [Testosterone co-treated with Calcitriol] results in decreased expression of WRAP53 mRNA (PMID 21592394)
- [Testosterone co-treated with Calcitriol] results in increased expression of WSB1 mRNA (PMID 21592394)
- [Testosterone co-treated with Calcitriol] results in increased expression of XKR5 mRNA (PMID 21592394)
- [Testosterone co-treated with Calcitriol] results in decreased expression of XRCC2 mRNA (PMID 21592394)
- [Testosterone co-treated with Calcitriol] results in decreased expression of XRCC3 mRNA (PMID 21592394)
- [Testosterone co-treated with Calcitriol] results in increased expression of ZFP36 mRNA (PMID 21592394)
- [Testosterone co-treated with Calcitriol] results in decreased expression of ZGRF1 mRNA (PMID 21592394)
- [Testosterone co-treated with Calcitriol] results in increased expression of ZNF165 mRNA (PMID 21592394)
- [Testosterone co-treated with Calcitriol] results in decreased expression of ZNF324B mRNA (PMID 21592394)
- [Testosterone co-treated with Calcitriol] results in decreased expression of ZNF367 mRNA (PMID 21592394)
- [Testosterone co-treated with Calcitriol] results in increased expression of ZNF462 mRNA (PMID 21592394)
- [Testosterone co-treated with Calcitriol] results in decreased expression of ZNF530 mRNA (PMID 21592394)
- [Testosterone co-treated with Calcitriol] results in decreased expression of ZNF551 mRNA (PMID 21592394)
- [Testosterone co-treated with Calcitriol] results in decreased expression of ZNF695 mRNA (PMID 21592394)
- [Testosterone co-treated with Calcitriol] results in decreased expression of ZNF718 mRNA (PMID 21592394)
- [Testosterone co-treated with Calcitriol] results in decreased expression of ZWILCH mRNA (PMID 21592394)
- [Testosterone co-treated with Calcitriol] results in decreased expression of ZWINT mRNA (PMID 21592394)
- [Testosterone co-treated with Calcitriol] results in increased expression of ZYX mRNA (PMID 21592394)

Effects on cell and tissue processes:
- Calcitriol results in increased alkaline phosphatase activity, in Periosteum, Mesenchymal Stem Cells (PMID 28105418)
- Calcitriol results in increased apoptotic DNA fragmentation, in Breast, Cell Line, Tumor (PMID 8593782, 9348195)
- BCL2 protein inhibits the reaction [Calcitriol results in increased apoptotic process], in Prostate, Cell Line, Tumor (PMID 10614618)
- [Calcitriol co-treated with Arsenic Trioxide] results in increased apoptotic process, in K562 Cells (PMID 34025784)
- [Calcitriol co-treated with Gemcitabine] results in increased apoptotic process, in Pancreas, Cell Line, Tumor (PMID 20699664)
- [Calcitriol co-treated with salinomycin] results in increased apoptotic process, in MCF-7 Cells (PMID 35914560)
- [Calcitriol co-treated with Tretinoin] results in increased apoptotic process, in Neutrophils (PMID 10713328)
- Calcitriol inhibits the reaction [Arsenic Trioxide results in increased apoptotic process], in U937 Cells (PMID 14610070)
- Calcitriol inhibits the reaction [Arsenic Trioxide results in increased apoptotic process], in Myeloid Cells, Cell Line, Tumor (PMID 20039766)
- Calcitriol inhibits the reaction [bisphenol A results in increased apoptotic process], in Ovary, Granulosa Cells, Cell Line, Tumor (PMID 38421590)
- Calcitriol inhibits the reaction [Ceramides results in increased apoptotic process], in HL-60 Cells (PMID 9581819)
- Calcitriol results in decreased apoptotic process, in Parathyroid Glands (PMID 11004217)
- Calcitriol results in decreased apoptotic process, in Thyroid Gland, Cell Line, Tumor (PMID 12056638)
- Calcitriol results in decreased apoptotic process, in Adipocytes (PMID 19918113)
- Calcitriol results in increased apoptotic process, in Breast, Cell Line, Tumor (PMID 12071473, 8593782, 9348195)
- Calcitriol results in increased apoptotic process, in T-Lymphocytes (PMID 10500593)
- Calcitriol results in increased apoptotic process, in Prostate, Cell Line, Tumor (PMID 10614618, 17436590, 9570387)
- Calcitriol results in increased apoptotic process, in Dendritic Cells (PMID 10679076)
- Calcitriol results in increased apoptotic process, in Larynx, Cell Line, Tumor (PMID 19624893)
- Calcitriol results in increased apoptotic process (PMID 9528999)
- Calcitriol results in increased apoptotic process, in Bone and Bones, Cell Line, Tumor (PMID 9570387)
- Calcitriol results in increased apoptotic process, in K562 Cells (PMID 34025784)
- [Calcitriol results in increased cell differentiation] inhibits the reaction [Fenretinide results in increased apoptotic process], in HL-60 Cells (PMID 7811993)
- chelerythrine inhibits the reaction [Calcitriol inhibits the reaction [Ceramides results in increased apoptotic process]], in HL-60 Cells (PMID 9581819)
- Cortisone promotes the reaction [Calcitriol results in decreased apoptotic process], in Adipocytes (PMID 19918113)
- N,N-dimethylsphingosine inhibits the reaction [Calcitriol inhibits the reaction [Ceramides results in increased apoptotic process]], in HL-60 Cells (PMID 9581819)
- SB 203580 inhibits the reaction [Calcitriol results in increased apoptotic process], in Larynx, Cell Line, Tumor (PMID 19624893)
- sphingosine 1-phosphate inhibits the reaction [N,N-dimethylsphingosine inhibits the reaction [Calcitriol inhibits the reaction [Ceramides results in increased apoptotic process]]], in HL-60 Cells (PMID 9581819)
- 3-methyladenine inhibits the reaction [Calcitriol results in increased autophagy], in Monocytes, Cell Line, Tumor (PMID 19748465)
- 3-methyladenine inhibits the reaction [Calcitriol results in increased autophagy], in Monocytes, Cells, Cultured (PMID 19748465)
- ATG5 mutant form inhibits the reaction [Calcitriol results in increased autophagy], in Monocytes, Cells, Cultured (PMID 19748465)
- BECN1 mutant form inhibits the reaction [Calcitriol results in increased autophagy], in Monocytes, Cells, Cultured (PMID 19748465)
- Calcitriol results in increased autophagy, in Monocytes, Cell Line, Tumor (PMID 19748465)
- Calcitriol results in increased autophagy, in Monocytes, Cells, Cultured (PMID 19748465)
- CAMP mutant form inhibits the reaction [Calcitriol results in increased autophagy], in Monocytes, Cells, Cultured (PMID 19748465)
- CAMP mutant form inhibits the reaction [Calcitriol results in increased autophagy], in Monocytes, Cell Line, Tumor (PMID 19748465)
- Calcitriol results in increased bone mineralization, in Osteoblasts, Cell Line (PMID 23589129)
- FST protein promotes the reaction [Calcitriol results in increased bone mineralization], in Osteoblasts, Cell Line (PMID 23589129)
- Warfarin promotes the reaction [Calcitriol results in increased bone mineralization], in Osteoblasts, Cell Line (PMID 23589129)
- Calcitriol inhibits the reaction [sodium arsenite results in increased cell activation], in Hepatic Stellate Cells, Cell Line, Transformed (PMID 37968493)
- BCL2 protein inhibits the reaction [Calcitriol results in decreased cell cycle], in Prostate, Cell Line, Tumor (PMID 10614618)
- Calcitriol affects cell cycle, in HL-60 Cells (PMID 9112257)
- Calcitriol affects cell cycle, in T-Lymphocytes, Regulatory (PMID 21167785)
- [Calcitriol co-treated with salvin] results in decreased cell cycle, in HL-60 Cells (PMID 11504768)
- Calcitriol results in decreased cell cycle, in Prostate, Cell Line, Tumor (PMID 10614618)
- Calcitriol results in decreased cell cycle, in Periodontal Ligament, Fibroblasts, Cells, Cultured (PMID 2489652)
- Calcitriol results in decreased cell cycle, in Bone and Bones, Cell Line, Tumor (PMID 17595320)
- Calcitriol results in decreased cell cycle, in Blood, Leukocytes, Mononuclear (PMID 3013918)
- Calcitriol results in decreased cell cycle, in Breast, Cell Line, Tumor (PMID 10825140, 11519864, 9783903)
- Calcitriol results in decreased cell cycle, in Parathyroid Glands (PMID 11004217)
- Calcitriol results in decreased cell cycle, in Tongue, Cell Line, Tumor (PMID 11270487)
- Calcitriol results in decreased cell cycle, in Keratinocytes, Cell Line, Transformed (PMID 11270487)
- Calcitriol results in decreased cell cycle, in HL-60 Cells (PMID 10465025, 9158000)
- CSF1R promotes the reaction [Calcitriol results in decreased cell cycle], in HL-60 Cells (PMID 9158000)
- [IGFBP5 protein co-treated with Calcitriol] affects cell cycle, in Bone and Bones, Cell Line, Tumor (PMID 17595320)
- [Calcitriol co-treated with Tretinoin] results in increased cell death, in Lung, Cell Line, Tumor (PMID 26498558)
- 1-(5-Isoquinolinesulfonyl)-2-Methylpiperazine inhibits the reaction [Calcitriol promotes the reaction [Capsaicin results in increased cell differentiation]], in HL-60 Cells (PMID 11408028)
- 1-(5-Isoquinolinesulfonyl)-2-Methylpiperazine inhibits the reaction [Capsaicin promotes the reaction [Calcitriol results in increased cell differentiation]], in HL-60 Cells (PMID 11408028)
